arbekacin (cpd24207) in ModelSEED biochemistry

formula C22H49N6O10, charge 5, mass 552.0; SMILES [NH3+]CC[C@H](O)C(=O)N[C@@H]1C[C@H]([NH3+])[C@@H](O[C@H]2O[C@H](C[NH3+])CC[C@H]2[NH3+])[C@H](O)[C@H]1O[C@H]1O[C@H](CO)[C@@H](O)[C@H]([NH3+])[C@H]1O; InChIKey MKKYBZZTJQGVCD-XTCKQBCOSA-S

MetaCyc CPD-14162

Formed in:
- H2O [inside] + ATP [inside] + arbekacin [inside] => ADP [inside] + Phosphate [inside] + H+ [inside] + arbekacin [outside] (rxn18805, EC 3.6.3.44)
Consumed in:
- GTP + arbekacin <=> GDP + H+ + arbekacin 2''-phosphate (rxn41523)